Relations of Homo sapiens PELI1 in Comparative Toxicogenomics Database, through Pathway Commons
Gene-to-gene relations here were derived automatically, often by joining two papers through a shared chemical. They need not mean that one gene acts on the other.

PELI1 has its expression controlled by NOG [PMID 27188386].
PELI1 is affected by (-)-epigallocatechin 3-gallate [PMID 22079256]; 1,1,1-Trichloro-2-(o-chlorophenyl)-2-(p-chlorophenyl)ethane [PMID 19371625]; 17beta-estradiol [PMID 19619570, 22217510]; 2,3,7,8-tetrachlorodibenzodioxine [PMID 19619570, 34747641]; 5-aza-2'-deoxycytidine [PMID 20678512]; Arsenic [PMID 16835338, 32525701]; Arsenic Trioxide [PMID 24356939]; CGP 52608 [PMID 28238834]; S-(1,2-dichlorovinyl)-L-cysteine [PMID 35811015]; Vincristine [PMID 23649840]; Vitamin E [PMID 19244175]; all-trans-retinoic acid [PMID 33167477]; aristolochic acid A [PMID 33212167]; arsenite(3-) [PMID 22959463]; benzene [PMID 20359517]; benzo[a]pyrene [PMID 24356939]; benzo[e]pyrene [PMID 30157460]; bisphenol A [PMID 20678512, 25047013, 25181051, 33296240]; butanal [PMID 26079696]; cadmium atom [PMID 23369406]; cisplatin [PMID 27594783]; copper(II) sulfate [PMID 19549813]; cyclophosphamide [PMID 24356939]; cyclosporin A [PMID 25562108]; cytarabine [PMID 21198554].
PELI1 is affected by dichloromethane [PMID 20359517]; dorsomorphin [PMID 27188386]; doxorubicin [PMID 29803840]; ethylbenzene [PMID 20359517]; hexachlorocyclohexane [PMID 24356939]; leflunomide [PMID 28988120]; lipopolysaccharide [PMID 25890327, 35811015]; methapyrilene [PMID 30157460]; methylisothiazolinone [PMID 31629900]; methylmercury chloride [PMID 28001369]; nickel atom [PMID 23195993]; nickel sulfate [PMID 22714537]; norethisterone acetate [PMID 22217510]; o-xylene [PMID 20359517]; phenol [PMID 17547211]; phenylmercury acetate [PMID 26272509, 27188386]; potassium chromate [PMID 22079256]; rotenone [PMID 29955902]; sulforaphane [PMID 26833863]; toluene [PMID 20359517]; trichloroethene [PMID 20359517]; trichostatin A [PMID 20678512, 24935251, 26272509, 26705709, 27188386, 28542535]; urethane [PMID 28818685]; valproic acid [PMID 26272509, 26705709, 28001369, 29154799]; zoledronic acid [PMID 24714768].
PELI1 is in a complex with RORA.